One subsystem of iCW773R, a genome-scale metabolic model of Corynebacterium glutamicum ATCC 13032: 37 reactions and 34 genes.
The model file names no subsystems; reactions are grouped by the subsystem or pathway that their identifiers have in BiGG, VMH, KEGG or MetaCyc, so a group may be only a fragment of its pathway.

reaction | equation | compartment | EC | gene rule | PMID
ATP synthase (four protons for one ATP) | ADP [cytosol] + 4 H+ [extracellular space] + Phosphate [cytosol] <-> ATP [cytosol] + H2O [cytosol] + 3 H+ [cytosol] | several | 3.6.3.14 | CGL_RS06045 and CGL_RS06035 and atpA and CGL_RS06020 and atpD and CGL_RS06025 and CGL_RS06015 and atpB | -
Carnitine-CoA Ligase | ATP + CoA + L-Carnitine -> ADP + L-Carnitinyl-CoA + Phosphate | cytosol | - | CGL_RS05970 | -
D-Carnitine-CoA Ligase | ATP + CoA + D-Carnitine -> ADP + D-carnitinyl-CoA + Phosphate | cytosol | - | CGL_RS05970 | -
Crotonobetaine-CoA Ligase | ATP + CoA + crotonobetaine -> ADP + Crotonobetainyl-CoA + Phosphate | cytosol | - | CGL_RS05970 | -
cytochrome oxidase bd (ubiquinol-8: 2 protons) | 2 H+ [cytosol] + 0.5 O2 [cytosol] + Ubiquinol-8 [cytosol] -> H2O [cytosol] + 2 H+ [extracellular space] + Ubiquinone-8 [cytosol] | several | 1.9.3.1 | ctaF and ctaD and ctaC and ctaE | -
cytochrome oxidase bo3 (ubiquinol-8: 4 protons) | 4 H+ [cytosol] + 0.5 O2 [cytosol] + Ubiquinol-8 [cytosol] -> H2O [cytosol] + 4 H+ [extracellular space] + Ubiquinone-8 [cytosol] | several | 1.9.3.1 | ctaF and ctaD and ctaC and ctaE | -
formate dehydrogenase (quinone-8) | Formate [extracellular space] + 2 H+ [cytosol] + Ubiquinone-8 [cytosol] -> CO2 [cytosol] + H+ [extracellular space] + Ubiquinol-8 [cytosol] | several | 1.2.2.1 | fdhD or Cgl0529 | -
glycerol-3-phosphate dehydrogenase (ubiquinone-8) | Glycerol 3-phosphate + Ubiquinone-8 -> Dihydroxyacetone phosphate + Ubiquinol-8 | cytosol | 1.1.99.5 | CGL_RS08225 | -
hydrogenase (ubiquinone-8: 2 protons) | H2 [cytosol] + 2 H+ [cytosol] + Ubiquinone-8 [cytosol] -> 2 H+ [extracellular space] + Ubiquinol-8 [cytosol] | several | 1.18.99.1 | - | -
D-lactate dehydrogenase | D-Lactate + Ubiquinone-8 -> Pyruvate + Ubiquinol-8 | cytosol | 1.1.2.4 | dld | -
pyruvate oxidase | H2O + Pyruvate + Ubiquinone-8 -> Acetate + CO2 + Ubiquinol-8 | cytosol | 1.2.2.2 | CGL_RS13025 | -
NADH dehydrogenase (ubiquinone-8 & 3 protons) | 4 H+ [cytosol] + NADH [cytosol] + Ubiquinone-8 [cytosol] -> 3 H+ [extracellular space] + NAD+ [cytosol] + Ubiquinol-8 [cytosol] | several | 1.6.5.3 | CGL_RS13605 and Cgl2731 and Cgl0269 | -
NADH dehydrogenase (ubiquinone-8 ) | H+ + NADH + Ubiquinone-8 -> NAD+ + Ubiquinol-8 | cytosol | 1.6.5.3 | CGL_RS01745 | -
NADPH Quinone Reductase (Ubiquinone-8) | H+ + NADPH + Ubiquinone-8 -> NADP+ + Ubiquinol-8 | cytosol | 1.6.99.6 | Cgl1572 or CGL_RS12605 or CGL_RS14970 or CGL_RS01055 | -
Nitrate reductase (Ubiquinol-8) | 2 H+ [cytosol] + Nitrate [cytosol] + Ubiquinol-8 [cytosol] -> H2O [cytosol] + 2 H+ [extracellular space] + Nitrite [cytosol] + Ubiquinone-8 [cytosol] | several | 1.7.99.4 | narI and Cgl1187 and narH and CGL_RS05925 | -
nitrite Reductase (NADH) | 5 H+ + 3 NADH + Nitrite -> 2 H2O + 3 NAD+ + Ammonium | cytosol | 1.7.1.15, 1.7.1.4 | - | -
succinate dehydrogenase (irreversible) | Ubiquinone-8 + Succinate -> Fumarate + Ubiquinol-8 | cytosol | 1.3.99.1 | - | -
thioredoxin reductase (NADPH) | H+ + NADPH + Oxidized thioredoxin -> NADP+ + Reduced thioredoxin | cytosol | 1.8.1.9 | trxB and Cgl2976 | -
L-Lactate dehydrogenase (ubiquinone) | L-Lactate + Ubiquinone-8 -> Pyruvate + Ubiquinol-8 | cytosol | 1.1.2.3 | Cgl2918 | -
cytochrome oxidase bd (menaquinol-8: 2 protons) | 2 H+ [cytosol] + Menaquinol 8 [cytosol] + 0.5 O2 [cytosol] -> H2O [cytosol] + 2 H+ [extracellular space] + Menaquinone 8 [cytosol] | several | 1.9.3.1 | ctaF and ctaD and ctaC and ctaE | -
Formate Dehydrogenase (menaquinone-8) | Formate [extracellular space] + 2 H+ [cytosol] + Menaquinone 8 [cytosol] -> CO2 [cytosol] + H+ [extracellular space] + Menaquinol 8 [cytosol] | several | 1.2.2.1 | fdhD or Cgl0529 | -
Dimethyl sulfoxide reductase (Menaquinol 8) | Dimethyl sulfoxide [extracellular space] + Menaquinol 8 [cytosol] -> Dimethyl sulfide [extracellular space] + H2O [extracellular space] + Menaquinone 8 [cytosol] | several | - | - | -
glycerol-3-phosphate dehydrogenase (menaquinone-8) | Glycerol 3-phosphate + Menaquinone 8 -> Dihydroxyacetone phosphate + Menaquinol 8 | cytosol | 1.1.99.5 | - | -
Nitrate reductase (Menaquinol-8) | 2 H+ [cytosol] + Menaquinol 8 [cytosol] + Nitrate [cytosol] -> H2O [cytosol] + 2 H+ [extracellular space] + Menaquinone 8 [cytosol] + Nitrite [cytosol] | several | - | - | -
Hydrogenase (menaquinone8: 2 protons) | H2 [cytosol] + 2 H+ [cytosol] + Menaquinone 8 [cytosol] -> 2 H+ [extracellular space] + Menaquinol 8 [cytosol] | several | 1.18.99.1 | - | -
Trimethylamine N-oxide reductase (menaquinol 8) | H+ [extracellular space] + Menaquinol 8 [cytosol] + Trimethylamine N-oxide [extracellular space] -> H2O [extracellular space] + Menaquinone 8 [cytosol] + trimethylamine [extracellular space] | several | - | - | -
NADH dehydrogenase (menaquinone-8 & 0 protons) | H+ + Menaquinone 8 + NADH -> Menaquinol 8 + NAD+ | cytosol | 1.6.99.3 | CGL_RS07330 | -
NADH dehydrogenase (menaquinone-8 & 3 protons) | 4 H+ [cytosol] + Menaquinone 8 [cytosol] + NADH [cytosol] -> 3 H+ [extracellular space] + Menaquinol 8 [cytosol] + NAD+ [cytosol] | several | 1.6.5.3 | CGL_RS13605 and Cgl2731 and Cgl0269 | -
NADPH Quinone Reductase (Menaquinone-8) | H+ + Menaquinone 8 + NADPH -> Menaquinol 8 + NADP+ | cytosol | 1.6.99.6 | Cgl1572 or CGL_RS12605 or CGL_RS14970 or CGL_RS01055 | -
L-Lactate dehydrogenase (menaquinone) | L-Lactate + Menaquinone 8 -> Menaquinol 8 + Pyruvate | cytosol | 1.1.2.3 | Cgl2918 | -
Dimethyl sulfoxide reductase (Demethylmenaquinol 8) | 2-Demethylmenaquinol 8 [cytosol] + Dimethyl sulfoxide [extracellular space] -> 2-Demethylmenaquinone 8 [cytosol] + Dimethyl sulfide [extracellular space] + H2O [extracellular space] | several | - | - | -
glycerol-3-phosphate dehydrogenase (demethylmenaquinone-8) | 2-Demethylmenaquinone 8 + Glycerol 3-phosphate -> 2-Demethylmenaquinol 8 + Dihydroxyacetone phosphate | cytosol | 1.1.99.5 | - | -
Trimethylamine N-oxide reductase (demethylmenaquinol 8) | 2-Demethylmenaquinol 8 [cytosol] + H+ [extracellular space] + Trimethylamine N-oxide [extracellular space] -> 2-Demethylmenaquinone 8 [cytosol] + H2O [extracellular space] + trimethylamine [extracellular space] | several | - | - | -
Hydrogenase (Demethylmenaquinone-8: 2 protons) | 2-Demethylmenaquinone 8 [cytosol] + H2 [cytosol] + 2 H+ [cytosol] -> 2-Demethylmenaquinol 8 [cytosol] + 2 H+ [extracellular space] | several | 1.18.99.1 | - | -
NADH dehydrogenase (demethylmenaquinone-8 & 3 protons) | 2-Demethylmenaquinone 8 [cytosol] + 4 H+ [cytosol] + NADH [cytosol] -> 2-Demethylmenaquinol 8 [cytosol] + 3 H+ [extracellular space] + NAD+ [cytosol] | several | 1.6.5.3 | CGL_RS13605 and Cgl2731 and Cgl0269 | -
NADH dehydrogenase (demethylmenaquinone-8 & 0 protons) | 2-Demethylmenaquinone 8 + H+ + NADH -> 2-Demethylmenaquinol 8 + NAD+ | cytosol | 1.6.5.3 | - | -
NADPH Quinone Reductase (2-Demethylmenaquinone-8) | 2-Demethylmenaquinone 8 + H+ + NADPH -> 2-Demethylmenaquinol 8 + NADP+ | cytosol | 1.6.99.6 | Cgl1572 or CGL_RS12605 or CGL_RS14970 or CGL_RS01055 | -

Subsystem: Oxidative Phosphorylation